Reaction: nicotinate beta-D-ribonucleotide [side 1] = nicotinate beta-D-ribonucleotide [side 2]
Mass and charge balanced. Transport between compartments.

The same reaction in each source database:
- BiGG: Nicotinate D-ribonucleotide [model boundary] = Nicotinate D-ribonucleotide [extracellular]
- BiGG: Nicotinate D-ribonucleotide [nucleus] = Nicotinate D-ribonucleotide [cytosol]
- BiGG: Nicotinate D-ribonucleotide [cytosol] = Nicotinate D-ribonucleotide [extracellular]
- VMH: Nicotinate D-ribonucleotide [cytosol] => Nicotinate D-ribonucleotide [nucleus]
- VMH: Nicotinate D-ribonucleotide [extracellular] => Nicotinate D-ribonucleotide [cytosol]

Names: Exchange; NICRNT transport, nuclear trhough pore; Transport of Nicotinate D-Ribonucleotide

Source identifiers: BiGG EX_nicrnt_e, BiGG NICRNTtn, BiGG NICRNtr, VMH NICRNTtn, VMH NICRNtr
MetaNetX MNXR101961
